Sv2b (MGI:MGI:1927338)
Organism: Mus musculus
Type: Gene Ontology causal activity model

Annotated activities:
- Sv2b acts causally upstream of or within chemical synaptic transmission [author statement supported by traceable reference: PMID 12687700]
Other statements:
- Sv2b (located in synaptic vesicle) [direct assay: PMID 12687700]